rubredoxin---NAD+ reductase
KEGG ortholog K22567
Symbol: nroR
EC: 1.18.1.1

Reactions catalysed
* 2 Reduced rubredoxin + NAD+ + H+ <=> 2 Oxidized rubredoxin + NADH (R02000)

Pathways
* Fatty acid degradation (map00071)

Functional classification
* Enzymes > 1. Oxidoreductases > 1.18  Acting on iron-sulfur proteins as donors > 1.18.1  With NAD+ or NADP+ as acceptor > 1.18.1.1  rubredoxin---NAD+ reductase

Cross-references
* COG: COG1251
* GO: 0015044

References
* Guedon E and Petitdemange H. Identification of the gene encoding NADH-rubredoxin oxidoreductase in Clostridium acetobutylicum. Biochem Biophys Res Commun 285:496-502 (2001) doi:10.1006/bbrc.2001.5196
* Riebe O et al. Pathway for H2O2 and O2 detoxification in Clostridium acetobutylicum. Microbiology 155:16-24 (2009) doi:10.1099/mic.0.022756-0
